EC 1.14.19.31: acyl-lipid (7-3)-desaturase

Reaction catalysed:
- a (7Z,10Z,13Z,16Z,19Z)-docosapentaenoyl-containing glycerolipid + 2 Fe(II)-[cytochrome b5] + O2 + 2 H(+) = a (4Z,7Z,10Z,13Z,16Z,19Z)-docosahexaenoyl-containing glycerolipid + 2 Fe(III)-[cytochrome b5] + 2 H2O
- a (7Z,10Z,13Z,16Z)-docosatetraenoyl-containing glycerolipid + 2 Fe(II)-[cytochrome b5] + O2 + 2 H(+) = a (4Z,7Z,10Z,13Z,16Z)-docosapentaenoyl-containing glycerolipid + 2 Fe(III)-[cytochrome b5] + 2 H2O
Other names: acyl-lipid 4-desaturase
Comments:
- The enzymes from several algae introduce a cis double bond at the 4-position in 22-carbon polyunsaturated fatty acids that contain a Delta(7) double bond.
- The enzyme from the fresh water alga Chlamydomonas reinhardtii acts on the 16 carbon fatty acid (7Z,10Z,13Z)-hexadeca-7,10,13-trienoate.
- The enzyme contains an N-terminal cytochrome b5 domain that acts as the direct electron donor to the active site of the desaturase, and does not require an external cytochrome.
Class: Oxidoreductases (EC 1.-.-.-) > Acting on paired donors, with incorporation or reduction of molecular oxygen. The oxygen incorporated need not be derived from O2 (EC 1.14.-.-) > With oxidation of a pair of donors resulting in the reduction of molecular oxygen to two molecules of water (EC 1.14.19.-)
Rhea reactions: a (7Z,10Z,13Z,16Z,19Z)-docosapentaenoyl-containing glycerolipid + 2 Fe(II)-[cytochrome b5] + O2 + 2 H(+) = a (4Z,7Z,10Z,13Z,16Z,19Z)-docosahexaenoyl-containing glycerolipid + 2 Fe(III)-[cytochrome b5] + 2 H2O (RHEA:46252); a (7Z,10Z,13Z,16Z)-docosatetraenoyl-containing glycerolipid + 2 Fe(II)-[cytochrome b5] + O2 + 2 H(+) = a (4Z,7Z,10Z,13Z,16Z)-docosapentaenoyl-containing glycerolipid + 2 Fe(III)-[cytochrome b5] + 2 H2O (RHEA:46256)
Cofactors recorded on its proteins: Fe(2+) (5)

Swiss-Prot proteins (5 in 5 organisms):
- Chlamydomonas reinhardtii (Chlamydomonas smithii): CHLREDRAFT_32523 (I2CYZ4)
- Diacronema lutheri (Unicellular marine alga) (Monochrysis lutheri): Plesd1 (Q6VPV2)
- Euglena gracilis: D4 (Q6WNG7)
- Rebecca salina (Marine microalga) (Pavlova salina): D4Des (A0PJ29)
- Thraustochytrium sp: Fad4 (Q8S3C0)
